Organism: Xanthomonas citri pv. citri (strain 306)

Sub-pathway: L-isoleucine from 2-oxobutanoate
Step 2 of 4: Ketol-acid reductoisomerase (NADP(+)), gene ilvC (XAC3451), UniProt Q8PH09, EC 1.1.1.86
  (2R)-2,3-dihydroxy-3-methylbutanoate + NADP(+) = (2S)-2-acetolactate + NADPH + H(+) [RHEA:22068]
  (2R,3R)-2,3-dihydroxy-3-methylpentanoate + NADP(+) = (S)-2-ethyl-2-hydroxy-3-oxobutanoate + NADPH + H(+) [RHEA:13493]
  Cofactors: Mg(2+)
  Evidence for the pathway: by sequence model
Step 3 of 4: Dihydroxy-acid dehydratase, gene ilvD (XAC0345), UniProt Q8PQI0, EC 4.2.1.9
  (2R)-2,3-dihydroxy-3-methylbutanoate => 3-methyl-2-oxobutanoate + H2O [RHEA:24809]
  (2R,3R)-2,3-dihydroxy-3-methylpentanoate => (S)-3-methyl-2-oxopentanoate + H2O [RHEA:27694]
  Cofactors: [2Fe-2S] cluster, Mg(2+)
  Function: Functions in the biosynthesis of branched-chain amino acids. Catalyzes the dehydration of (2R,3R)-2,3-dihydroxy-3-methylpentanoate (2,3-dihydroxy-3-methylvalerate) into 2-oxo-3-methylpentanoate (2-oxo-3-methylvalerate) and of (2R)-2,3-dihydroxy-3-methylbutanoate (2,3-dihydroxyisovalerate) into 2-oxo-3-methylbutanoate (2-oxoisovalerate), the penultimate precursor to L-isoleucine and L-valine, respectively.
  Evidence for the pathway: by sequence model

Pathway: L-isoleucine biosynthesis (amino-acid biosynthesis) in Xanthomonas citri pv. citri (strain 306).
